Organism: Homo sapiens

Regulation collected from pathway and interaction resources:
1. GNAI2 (Guanine nucleotide-binding protein G(i) subunit alpha-2) acts on [this gene product] [CellTalkDB, Cellinker, EMBRACE, Fantom5, HPRD, Ramilowski2015, iTALK; PMID 16298104]
2. KIT (Mast/stem cell growth factor receptor Kit) acts on [this gene product] [CancerCellMap, HPRD, NetPath, PhosphoPoint, SPIKE, Wang; PMID 10397721]
3. OMG (Oligodendrocyte-myelin glycoprotein) acts on [this gene product] [ICELLNET; PMID 36178190]
4. OSTN (Osteocrin) acts on [this gene product] [ICELLNET; PMID 36178190]
5. Signalling regulators without a cited paper, each inhibits [this gene product]: CDC42 [Wang]
6. Signalling regulators without a cited paper, each activates [this gene product]: GNRH2, SSTR1, TNF [Wang]
7. AR (Androgen receptor) regulates transcription of [this gene product] [HTRIdb; PMID 20610535]
8. PRDM14 (PR domain zinc finger protein 14) regulates transcription of [this gene product] [PAZAR, ReMap, DoRothEA confidence B; PMID 20953172]
9. TAL1 (T-cell acute lymphocytic leukemia protein 1) represses transcription of [this gene product] [Pavlidis2021; PMID 16621969]
10. TP53 (Cellular tumor antigen p53) regulates transcription of [this gene product] [PAZAR, ReMap, DoRothEA confidence B; PMID 21394211]
11. TRIM28 (Transcription intermediary factor 1-beta) regulates transcription of [this gene product] [PAZAR; PMID 17542650]
12. Binding partners, no direction known: [this gene product] [Lit-BM-17, NetPath; PMID 15978577, 10397721]

Intercellular roles and location: adhesion, cell adhesion, cell surface, extracellular, plasma membrane, plasma membrane transmembrane, receptor, transmembrane, transmembrane predicted
NetPath pathways: Kit Receptor

Target: PTPRU
Identifier: Q92729
Protein name: Receptor-type tyrosine-protein phosphatase U